tubulin delta
KEGG ortholog K10390
Symbol: TUBD

## Pathways
* Motor proteins (map04814)

## Functional classification
* KEGG Orthology (KO) > Brite Hierarchies > Protein families: genetic information processing > Chromosome and associated proteins
* KEGG Orthology (KO) > Brite Hierarchies > Protein families: signaling and cellular processes > Cytoskeleton proteins
* Chromosome and associated proteins > Eukaryotic type > Centrosome formation proteins > Microtubules and associated factors > Other tubulins
* Cytoskeleton proteins > Eukaryotic cytoskeleton proteins > Microtubules > Tubulins

## Genes in model organisms
* Homo sapiens (human): TUBD1
* Mus musculus (house mouse): Tubd1
* Rattus norvegicus (rat): Tubd1
* Danio rerio (zebrafish): tubd1

## Cross-references
* GO: 0005874

## References
* Chang P and Stearns T. Delta-tubulin and epsilon-tubulin: two new human centrosomal tubulins reveal new aspects of centrosome structure and function. Nat Cell Biol 2:30-5 (2000) PMID:10620804
